A drug group

[Class]
  Cardiovascular agent

Name of this drug group: Arginine vasopressin receptor 2 (AVPR2) antagonist
KEGG drug group DG01506

[Members]
  Tolvaptan
  D01213  Tolvaptan (JP18/USAN/INN)  <JP/US>
  D11659  Tolvaptan sodium phosphate (JAN)  <JP>
  Conivaptan
  D07748  Conivaptan (INN)
  D01236  Conivaptan hydrochloride (JAN/USAN)
  D01855  Mozavaptane hydrochloride (JAN)
  D04752  Lixivaptan (USAN/INN)
